Organism: Lactobacillus fermentum IFO 3956
Source: RegPrecise 3
Regulator type: RNA regulatory element
Size: 1 genes in 1 operons
Method: comparative genomics reconstruction; positions are relative to the first gene's start codon

Regulated operons:
Operon argS
  Element: TAATAAAGGCATTCC... at -228 (score 59.8)
  argS (LAF_1333): Arginyl-tRNA synthetase (EC 6.1.1.19)

Regulon: T-box(Arg) regulon
Biological process: Amino acid metabolism
Effector: Arg-tRNA
Regulator family: RF00230
Regulog: T-box(Arg) - Lactobacillaceae
